# yphFED

Organism: Escherichia coli K-12 MG1655
Source: RegulonDB 14.5
Location: 2675827-2679367, reverse strand
Promoter sequences: the transcription start is the capital letter

Genes in order:
1. yphF (b2548): putative ABC transporter periplasmic binding protein YphF
2. yphE (b2547): putative ABC transporter ATP-binding protein YphE
3. yphD (b2546): putative ABC transporter membrane subunit YphD

Transcription units:
- yphF, yphE, yphD. Weak evidence.
